Reaction: H2O + Peptidyl-p-nitroanilide <-> Peptide + 4-Nitroaniline (SABIO-RK)
MetaNetX Reaction: MNXR133818

Bacillus lentus: subtilisin (EC 3.4.21.62), P29599.
  - H2O + Peptidyl-p-nitroanilide => Peptide + 4-Nitroaniline; rate law Michaelis-Menten; pH 8.6, 25 °C; kcat 153 ± 4 s^-1, Km(Peptidyl-p-nitroanilide) 0.00073 ± 5e-05 M, kcat/Km(Peptidyl-p-nitroanilide) 2.09e+05 ± 1.5e+04 M^-1 s^-1, concentration(Peptidyl-p-nitroanilide) 0.00013 to 0.003 M
  - H2O + Peptidyl-p-nitroanilide => Peptide + 4-Nitroaniline
  - Peptidyl-p-nitroanilide + H2O => Peptide + 4-Nitroaniline
  - H2O + Peptidyl-p-nitroanilide => 4-Nitroaniline + Peptide
  - Peptidyl-p-nitroanilide + H2O => 4-Nitroaniline + Peptide
Lactococcus lactis subsp. cremoris: lactocepin (EC 3.4.21.96), prtP (P15292). Source: Differences in short peptide-substrate cleavage by two cell-envelope-located serine proteinases of Lactococcus lactis subsp. cremoris are related to secondary binding specificity (PMID 1366743).
  - Peptidyl-p-nitroanilide + H2O => Peptide + 4-Nitroaniline; pH 7, 30 °C; Km(Peptidyl-p-nitroanilide) 0.0008 M
Lactococcus lactis subsp. cremoris: lactocepin (EC 3.4.21.96), prtP (P16271). Source: Differences in short peptide-substrate cleavage by two cell-envelope-located serine proteinases of Lactococcus lactis subsp. cremoris are related to secondary binding specificity (PMID 1366743).
  - Peptidyl-p-nitroanilide + H2O => 4-Nitroaniline + Peptide; inhibited by Ca2+; pH 7, 30 °C; concentration(Ca2+) 0.088 M, Km(Peptidyl-p-nitroanilide) 0.02 M